Relations of Saccharomyces cerevisiae D-mannitol in KEGG, through Pathway Commons
Pathway Commons derived these pairs by rule from the database's reactions. Any PMIDs belong to those reactions, and may not test the pair.

D-mannitol is produced from D-fructose.
D-mannitol is used to produce D-fructose.